One lipid class (a kind of Globoside Globo-B), from SwissLipids.
SMILES: O([C@@H]1[C@H](O[C@@H](OC[C@@H]([C@@H](CCCCCCCCCCCCCCC)O)NC(*)=O)[C@@H]([C@H]1O)O)CO)[C@H]2[C@@H]([C@H]([C@H]([C@H](O2)CO)O[C@@H]3[C@@H]([C@H]([C@H]([C@H](O3)CO)O)O[C@H]4[C@@H]([C@H]([C@H]([C@H](O4)CO)O)O[C@H]5[C@@H]([C@H]([C@H]([C@H](O5)CO)O)O[C@@H]6[C@@H]([C@H]([C@H]([C@H](O6)CO)O)O)O)O[C@@H]7O[C@H]([C@H]([C@H]([C@@H]7O)O)O)C)NC(=O)C)O)O)O

This is Globoside Globo-B (d18:0).